A compound

## Properties
  Formula: C36H36N2O8
  Exact mass: 624.2472
  Mol weight: 624.68

This compound is Cannabisin F.
KEGG compound C17910

## Cross-references
  PubChem: 163311896
  KNApSAcK: C00000669
